Published model iWZ663: Reactions with no subsystem (part 2 of 2)
Organism: an organism that the file does not name
568 reactions and 466 genes.

279. phosphoribosylamine-glycine ligase
   ATP + GLY + PRAM ⇌ ADP + GAR + H + PI  (cytoplasm)
   Genes: KVU_0303

280. phosphoribosylglycinamide formyltransferase 1
   GAR + H2O + METHF → FGAR + 2 H + THF  (cytoplasm)
   Genes: peg.1037

281. phosphoribosylformylglycinamidine synthase
   ATP + FGAR + GLN + H2O → ADP + FGAM + GLU + H + PI  (cytoplasm)
   Genes: KVU_0600 and KVU_1666

282. phosphoribosylformylglycinamidine cyclo-ligase
   ATP + FGAM → ADP + AIR + 2 H + PI  (cytoplasm)
   Genes: peg.1036

283. 5-(carboxyamino)imidazole ribonucleotide synthase
   AIR + ATP + HCO3 ⇌ ADP + H + N5CAIR + PI  (cytoplasm)
   Genes: peg.713

284. 5-(carboxyamino)imidazole ribonucleotide mutase
   N5CAIR ⇌ CAIR  (cytoplasm)
   Genes: peg.714

285. phosphoribosylaminoimidazole-succinocarboxamide synthase(purC)
   ASP + ATP + CAIR → ADP + H + PI + SAICAR  (cytoplasm)
   Genes: KVU_0598

286. phosphoribosylglycinamide formyltransferase
   FTHF + GAR → FGAR + H + THF  (cytoplasm)
   Genes: peg.1037

287. CTP synthase(pyrG)
   ATP + GLN + H2O + UTP → ADP + CTP + GLU + 2 H + PI  (cytoplasm)
   Genes: KVU_0299

288. nucleoside-diphosphate kinase(ndk)
   ADP + CTP ⇌ ATP + CDP  (cytoplasm)
   Genes: KVU_1128

289. cytidylate kinase(cmk)
   ADP + CDP ⇌ ATP + CMP  (cytoplasm)
   Genes: KVU_0529

290. dCTP deaminase(dcd)
   CTP + H2O + H → NH3 + UTP  (cytoplasm)
   Genes: KVU_0871

291. UTP-glucose-1-phosphate uridylyltransferase(galU, galF)
   G1P + H + UTP ⇌ PPI + UDPG  (cytoplasm)
   Genes: KVU_2198

292. alpha,alpha-trehalose-phosphate synthase (UDP-forming)
   G6P + UDPG → H + TRE6P + UDP  (cytoplasm)
   Genes: peg.2750

293. trehalose-phosphatase
   H2O + TRE6P → PI + TRE  (cytoplasm)
   Genes: peg.2749

294. trehalase
   H2O + TRE → 2 GLC  (cytoplasm)

295. quinoprotein glucose dehydrogenase
   GLC + Q8 → GLCN15LAC + Q8H2  (cytoplasm)
   Genes: KVU_PB0115

296. gluconolactonase
   GLCN15LAC + H2O → GLCNT + H  (cytoplasm)
   Genes: KVU_1416 or KVU_2383

297. gluconate 5-dehydrogenase
   5DGLCNT + H + NADPH ⇌ GLCNT + NADP  (cytoplasm)
   Genes: KVU_1351

298. gluconate 2-dehydrogenase
   FAD + GLCNT → DGLUNT + FADH2  (cytoplasm)
   Genes: peg.302 and peg.303

299. choline dehydrogenase
   DGLUNT + H + NADPH → GLCNT + NADP  (cytoplasm)
   Genes: KVU_PB0008

300. gluconokinase(gntK)
   ATP + GLCNT → ADP + D6PGC + H  (cytoplasm)
   Genes: KVU_1350 or KVU_PB0159

301. phosphogluconate dehydrogenase(gnd)
   D6PGC + NADP → CO2 + NADPH + RL5P  (cytoplasm)
   Genes: KVU_0365

302. arabinose 5-phosphate isomerase
   RL5P ⇌ A5P  (cytoplasm)
   Genes: KVU_1317

303. 3,4-dihydroxy 2-butanone 4-phosphate synthase
   RL5P → DB4P + FOR + H  (cytoplasm)
   Genes: KVU_0199

304. 6,7-dimethyl-8-ribityllumazine synthase
   4R5AU + DB4P → D8RL + 2 H2O + PI  (cytoplasm)
   Genes: KVU_0200 and KVU_1145

305. riboflavin synthase
   2 D8RL → 4R5AU + RIBFLAV  (cytoplasm)
   Genes: KVU_0200 and KVU_1145

306. riboflavin kinase
   ATP + RIBFLAV → ADP + FMN + H  (cytoplasm)
   Genes: KVU_0460

307. FMN adenylyltransferase
   ATP + FMN + H → FAD + PPI  (cytoplasm)
   Genes: KVU_0460

308. 6-phosphogluconate dehydratase(edd)
   D6PGC → H2O + KDPG  (cytoplasm)
   Genes: KVU_PB0156

309. 2-dehydro-3-deoxyphosphogluconate aldolase(eda)
   KDPG → PYR + T3P1  (cytoplasm)
   Genes: KVU_PB0157

310. pyruvate carboxylase(pyc)
   ATP + CO2 + H2O + PYR → ADP + 2 H + OA + PI  (cytoplasm)
   Genes: KVU_1476

311. pyruvate dehydrogenase
   COA + NAD + PYR → ACCOA + CO2 + NADH  (cytoplasm)
   Genes: (KVU_1453 or KVU_2452) and KVU_0667 and KVU_0668 and KVU_0669

312. acetyl-CoA carboxylase
   ACCOA + ATP + HCO3 → ADP + H + MALCOA + PI  (cytoplasm)
   Genes: KVU_0044 and (KVU_1216 or KVU_1345) and (KVU_1217 or KVU_1344) and peg.367

313. acetolactate synthase
   H + 2 PYR → ACLAC + CO2  (cytoplasm)
   Genes: KVU_0677 and KVU_0678

314. ketol-acid reductoisomerase
   ACLAC + H + NADPH → DH3MVA + NADP  (cytoplasm)
   Genes: KVU_0509

315. D-amino acid dehydrogenase
   DALA + FAD + H2O ⇌ FADH2 + NH3 + PYR  (cytoplasm)
   Genes: KVU_0219 or KVU_1095 or KVU_2490 or KVU_PB0059

316. fructose-bisphosphate aldolase(fbaB)
   FDP ⇌ T3P1 + T3P2  (cytoplasm)
   Genes: KVU_0671

317. triosephosphate isomerase (TIM)
   T3P1 ⇌ T3P2  (cytoplasm)
   Genes: KVU_0894

318. rhamnulose-1-phosphate aldolase
   RHAMNP ⇌ LACAL + T3P2  (cytoplasm)

319. glycerol-3-phosphate dehydrogenase(NADPH,gpsA)
   GL3P + NADP ⇌ H + NADPH + T3P2  (cytoplasm)
   Genes: KVU_2183

320. glucokinase(glk)
   ATP + GLC → ADP + G6P + H  (cytoplasm)
   Genes: KVU_1187

321. glucose 6-phosphate dehydrogenase(zwf)
   G6P + NADP → D6PGL + H + NADPH  (cytoplasm)
   Genes: KVU_1124

322. 6-phosphogluconolactonase(pgl)
   D6PGL + H2O → D6PGC + H  (cytoplasm)
   Genes: KVU_1123

323. glucose-6-phosphate isomerase(pgi)
   G6P ⇌ F6P  (cytoplasm)
   Genes: KVU_1122

324. mannose-6-phosphate isomerase
   MAN6P ⇌ F6P  (cytoplasm)
   Genes: KVU_2525

325. phosphoglucomutase(pgm)
   G1P ⇌ G6P  (cytoplasm)
   Genes: KVU_1227

326. L-sorbose/L-sorbosone dehydrogenase
   FERO + 2 GLC + 2 H2O + PQQ → FERI + 2 GLCNT + 4 H + PQQH2  (cytoplasm)
   Genes: KVU_0203 or KVU_1366 or KVU_2142 or KVU_2159 or KVU_PA0245

327. L-lactate dehydrogenase(lldD)
   2 FERI + LLAC → 2 FERO + 2 H + PYR  (cytoplasm)
   Genes: KVU_0273

328. L-sorbose/L-sorbosone dehydrogenase
   FERO + PQQ + SOR → FERI + PQQH2 + SON  (cytoplasm)
   Genes: KVU_0203 or KVU_1366 or KVU_2142 or KVU_2159 or KVU_PA0245

329. pqq redutase
   PQQH2 + Q8 → PQQ + Q8H2  (cytoplasm)

330. L-sorbose/L-sorbosone dehydrogenase
   FERO + H2O + PQQ + SON → 2KLG + FERI + H + PQQH2  (cytoplasm)
   Genes: KVU_PB0115 or (KVU_0203 or KVU_1366 or KVU_2142 or KVU_2159 or KVU_PA0245) or KVU_0095

331. gluconate 2-dehydrogenase
   IDON + NADP ⇌ 2KLG + H + NADPH  (cytoplasm)
   Genes: KVU_PB0008

332. L-sorbosone dehydrogenase
   FERO + PQQ + SON → FERI + H + LAA + PQQH2  (cytoplasm)
   Genes: KVU_PB0115 or KVU_0095

333. L-sorbose/L-sorbosone dehydrogenase
   FERO + PQQ + SOT → FERI + GLC + PQQH2  (cytoplasm)
   Genes: KVU_0203 or KVU_1366 or KVU_2142 or KVU_2159 or KVU_PA0245

334. L-sorbose/L-sorbosone dehydrogenase
   FERO + PQQ + SOT → FERI + PQQH2 + SOR  (cytoplasm)
   Genes: KVU_0203 or KVU_1366 or KVU_2142 or KVU_2159 or KVU_PA0245

335. L-sorbose/L-sorbosone dehydrogenase
   FERO + FRU + H2O + PQQ → DGLUNT + FERI + 3 H + PQQH2  (cytoplasm)
   Genes: KVU_0203 or KVU_1366 or KVU_2142 or KVU_2159 or KVU_PA0245

336. UDP-glucose 4-epimerase
   UDPG ⇌ UDPGAL  (cytoplasm)
   Genes: peg.659

337. nucleoside-diphosphate kinase(ndk)
   ATP + UDP ⇌ ADP + UTP  (cytoplasm)
   Genes: KVU_1128

338. CTP synthase(pyrG)
   ATP + NH3 + UTP → ADP + CTP + 2 H + PI  (cytoplasm)
   Genes: KVU_0299

339. nucleoside-triphosphate pyrophosphatase
   CTP + H2O → CMP + H + PPI  (cytoplasm)
   Genes: KVU_0883

340. carbamoyl-phosphate synthase
   2 ATP + GLN + H2O + HCO3 → 2 ADP + CAP + GLU + 2 H + PI  (cytoplasm)
   Genes: KVU_0516 and peg.498

341. ornithine carbamoyltransferase(argF, argI)
   CAP + ORN → CITR + H + PI  (cytoplasm)
   Genes: KVU_1735

342. argininosuccinate synthase( argG?
   ASP + ATP + CITR → AMP + ARGSUCC + H + PPI  (cytoplasm)
   Genes: KVU_2236

343. argininosuccinate lyase?argH?
   ARGSUCC → ARG + FUM  (cytoplasm)
   Genes: KVU_0151

344. aspartate carbamoyltransferase
   ASP + CAP → CAASP + H + PI  (cytoplasm)
   Genes: KVU_0141

345. dihydroorotase
   DOROA + H2O ⇌ CAASP + H  (cytoplasm)
   Genes: KVU_0140 or KVU_0559 or KVU_0889

346. aminopeptidase (gly-met)
   GLYMET + H2O ⇌ GLY + MET  (cytoplasm)
   Genes: KVU_1205 or KVU_1146 or KVU_1259 or KVU_0070 or KVU_2588 or KVU_PB0027 or KVU_2048

347. aminopeptidase (gly-asp)
   GLYASPL + H2O ⇌ ASP + GLY  (cytoplasm)
   Genes: KVU_1205 or KVU_1146 or KVU_1259 or KVU_0070 or KVU_2588 or KVU_PB0027

348. aspartate kinase(lysC)
   ASP + ATP → ADP + BASP  (cytoplasm)
   Genes: KVU_2518

349. aspartate-semialdehyde dehydrogenase(asd)
   BASP + H + NADPH → ASPSA + NADP + PI  (cytoplasm)
   Genes: KVU_0030

350. homoserine dehydrogenase
   ASPSA + H + NADH → HSER + NAD  (cytoplasm)
   Genes: KVU_1984

351. homoserine O-succinyltransferase(metA)
   HSER + SUCCOA → COA + OSLHSER  (cytoplasm)
   Genes: KVU_1157

352. O-succinylhomoserine sulfhydrylase(metZ)
   H2S + OSLHSER → HCYS + H + SUCC  (cytoplasm)
   Genes: KVU_0549

353. 5-methyltetrahydropteroyltriglutamate--homocysteine methyltransferase(metE)
   HCYS + MTHPTGLU → MET + THPTGLU  (cytoplasm)
   Genes: KVU_1843

354. methyltransferase
   H + MTHPTGLU + SAH ⇌ SAM + THPTGLU  (cytoplasm)
   Genes: KVU_1843

355. succinate dehydrogenase
   FAD + SUCC → FADH2 + FUM  (cytoplasm)
   Genes: KVU_2460 and KVU_2461 and KVU_2462 and peg.2800

356. succinyl-CoA synthetase
   ADP + PI + SUCCOA ⇌ ATP + COA + SUCC  (cytoplasm)
   Genes: KVU_2456 and KVU_2457

357. homoserine dehydrogenase
   ASPSA + H + NADPH → HSER + NADP  (cytoplasm)
   Genes: KVU_1984

358. L-aspartase
   ASP → FUM + NH3  (cytoplasm)
   Genes: KVU_1741

359. 5'-nucleotidase
   H2O + NAMN → NAR + PI  (cytoplasm)
   Genes: KVU_0691 or KVU_1714

360. purine-nucleoside phosphorylase
   NAR + PI ⇌ H + NICA + R1P  (cytoplasm)
   Genes: KVU_0385

361. purine-nucleoside phosphorylase
   NAMD + PI ⇌ H + NICD + R1P  (cytoplasm)
   Genes: KVU_0385

362. nicotinamidase
   H2O + NICD → NH3 + NICA  (cytoplasm)
   Genes: KVU_2338

363. purine-nucleoside phosphorylas(punA)
   GN + R1P ⇌ GSN + PI  (cytoplasm)
   Genes: KVU_0385

364. purine nucleosidase( iunH)
   GSN + H2O → GN + RIB  (cytoplasm)
   Genes: KVU_0676 or KVU_1884

365. hypoxanthine phosphoribosyltransferase(hpt)
   GN + PRPP → GMP + PPI  (cytoplasm)
   Genes: KVU_1169

366. guanylate kinase(gmk)
   ATP + GMP ⇌ ADP + GDP  (cytoplasm)
   Genes: KVU_0851

367. 5'-nucleotidase (GMP)
   GMP + H2O → GSN + PI  (cytoplasm)
   Genes: KVU_0691 or KVU_1714

368. guanine deaminase(guaD)
   GN + H2O + H → NH3 + XAN  (cytoplasm)
   Genes: KVU_2352

369. orotate phosphoribosyltransferase(pyrE)
   OROA + PRPP ⇌ OMP + PPI  (cytoplasm)
   Genes: KVU_0888

370. orotidine-5'-phosphate decarboxylase(pyrF)
   H + OMP → CO2 + UMP  (cytoplasm)
   Genes: KVU_2362

371. uracil phosphoribosyltransferase(upp)
   PRPP + URA → PPI + UMP  (cytoplasm)
   Genes: KVU_1721

372. ribose-phosphate pyrophosphokinase
   ATP + R5P ⇌ AMP + H + PRPP  (cytoplasm)
   Genes: peg.701

373. nucleoside-triphosphate pyrophosphatase(mazG)
   DGTP + H2O → DGMP + H + PPI  (cytoplasm)
   Genes: KVU_0883

374. guanylate kinase(gmk)
   ADP + DGDP ⇌ ATP + DGMP  (cytoplasm)
   Genes: KVU_0851

375. 5'-nucleotidase (dGMP)
   DGMP + H2O → DG + PI  (cytoplasm)
   Genes: KVU_0691 or KVU_1714

376. ribonucleoside-diphosphate reductase
   TRDRD + UDP → DUDP + H2O + TRDOX  (cytoplasm)
   Genes: KVU_1092 and KVU_1093 and KVU_1094

377. hexadecanoyl-(acyl-carrier protein) synthesis
   ACACP + 21 H + 7 MALACP + 14 NADPH → 7 ACP + C160ACP + 7 CO2 + 7 H2O + 14 NADP  (cytoplasm)
   Genes: (KVU_2445 or KVU_0647) and KVU_0644 and (KVU_0617 or KVU_2444) and KVU_1042

378. stearoyl-(acyl-carrier protein) synthesis
   ACACP + 24 H + 8 MALACP + 16 NADPH → 8 ACP + C180ACP + 8 CO2 + 8 H2O + 16 NADP  (cytoplasm)
   Genes: (KVU_2445 or KVU_0647) and KVU_0644 and (KVU_0617 or KVU_2444) and KVU_1042

379. palmitoyl-(acyl-carrier protein) synthesis
   ACACP + 16 H + 7 MALACP + 13 NADPH → 7 ACP + C161ACP + 7 CO2 + 7 H2O + 13 NADP  (cytoplasm)
   Genes: (KVU_2445 or KVU_0647) and KVU_0644 and (KVU_0617 or KVU_2444) and KVU_1042

380. oleoyl-(acyl-carrier protein) synthesis
   ACACP + 23 H + 8 MALACP + 15 NADPH → 8 ACP + C181ACP + 8 CO2 + 8 H2O + 15 NADP  (cytoplasm)
   Genes: (KVU_2445 or KVU_0647) and KVU_0644 and (KVU_0617 or KVU_2444) and KVU_1042

381. ureidoglycolate amidohydrolase(decarboxylating)
   H2O + 2 H + UGC ⇌ CO2 + GLX + 2 NH3  (cytoplasm)
   Genes: KVU_0491

382. aldehyde dehydrogenase (glyoxylate, NAD),
   GLX + H2O + NAD ⇌ 2 H + NADH + OXAL  (cytoplasm)
   Genes: KVU_1860 or KVU_1397

383. hydroxypyruvate reductase
   HPYR + H + NADH → G + NAD  (cytoplasm)
   Genes: KVU_1085

384. 2-hydroxy-3-oxopropionate reductase
   G + NADP ⇌ HOPP + H + NADPH  (cytoplasm)
   Genes: KVU_0843

385. 2-hydroxy-3-oxopropionate reductase
   G + NAD ⇌ HOPP + H + NADH  (cytoplasm)
   Genes: KVU_0843

386. hydroxypyruvate isomerase
   HOPP ⇌ HPYR  (cytoplasm)
   Genes: KVU_1235

387. aldehyde dehydrogenase (NAD+)
   GLYAL + H2O + NAD ⇌ G + 2 H + NADH  (cytoplasm)
   Genes: KVU_1860 or KVU_1913

388. nucleoside-triphosphatase
   H2O + THDP → H + PI + THMP  (cytoplasm)
   Genes: KVU_2242

389. S-(hydroxymethyl)glutathione synthase
   FALD + RGT ⇌ HMRGT  (cytoplasm)
   Genes: KVU_1452

390. S-(hydroxymethyl)glutathione dehydrogenase
   HMRGT + NAD → FRGT + H + NADH  (cytoplasm)
   Genes: KVU_2476

391. S-formylglutathione hydrolase
   FRGT + H2O → FOR + H + RGT  (cytoplasm)
   Genes: KVU_2475

392. glutathione reductase (NADPH)
   NADP + 2 RGT ⇌ H + NADPH + OGT  (cytoplasm)
   Genes: KVU_0357

393. gamma-glutamyltranspeptidase
   H2O + RGT → CGLY + GLU  (cytoplasm)
   Genes: KVU_1141 or KVU_1845 or KVU_PA0088 or KVU_PA0187 or KVU_PA0258

394. leucyl aminopeptidase or aminopeptidase N
   CGLY + H2O → CYS + GLY  (cytoplasm)
   Genes: KVU_1205

395. imidazoleglycerol-phosphate dehydratase(hisB)
   DIMGP → H2O + IMACP  (cytoplasm)
   Genes: KVU_1863

396. delta 1-pyrroline-5-carboxylate dehydrogenase
   2 H2O + NAD + P5C → GLU + H + NADH  (cytoplasm)
   Genes: KVU_1751

397. pyrroline-5-carboxylate reductase( proC)
   2 H + NADPH + P5C → NADP + PRO  (cytoplasm)
   Genes: KVU_0369

398. proline dehydrogenase
   FAD + PRO → FADH2 + H + P5C  (cytoplasm)
   Genes: KVU_1751

399. pyrroline-6-carboxylate reductase( proC)
   2 H + NADH + P5C → NAD + PRO  (cytoplasm)
   Genes: KVU_0369

400. proline racemase
   PRO ⇌ DPRO  (cytoplasm)
   Genes: KVU_PB0058

401. 4-hydroxythreonine-4-phosphate dehydrogenase
   NAD + PHT → 3A2OP + CO2 + NADH  (cytoplasm)
   Genes: KVU_1151

402. spontaneous
   AOPBUT + H ⇌ 3A2OP + CO2  (cytoplasm)

403. 4-hydroxythreonine-4-phosphate dehydrogenase
   NAD + PHT → AOPBUT + H + NADH  (cytoplasm)
   Genes: KVU_1151

404. threonine synthase
   H2O + PHT ⇌ 4HLT + PI  (cytoplasm)
   Genes: KVU_0313

405. 5,10-methylenetetrahydrofolate reductase (NADH)
   2 H + METTHF + NADH → MTHF + NAD  (cytoplasm)
   Genes: KVU_1754

406. methylenetetrahydrofolate dehydrogenase (NADP+)
   METHF + NADPH ⇌ METTHF + NADP  (cytoplasm)
   Genes: KVU_1690

407. farnesyl diphosphate synthase
   DMPP + IPP → GRDP + PPI  (cytoplasm)
   Genes: KVU_2504

408. farnesyl diphosphate synthase
   GRDP + IPP → FRDP + PPI  (cytoplasm)
   Genes: KVU_2504

409. octaprenyl-diphosphate synthase
   FRDP + 5 IPP → OPP + 5 PPI  (cytoplasm)
   Genes: KVU_0124

410. 4-hydroxybenzoate octaprenyltransferase (ubiA)
   4HBZ + OPP → N4HBZ + PPI  (cytoplasm)
   Genes: KVU_0135 or KVU_PA0200

411. 3-octaprenyl-4-hydroxybenzoate carboxy-lyase
   H + N4HBZ → 2NPPP + CO2  (cytoplasm)

412. ubiquinone biosynthesis protein (ubiB)
   2NPPP + H + NADPH + O2 → 2N6H + H2O + NADP  (cytoplasm)
   Genes: KVU_1921

413. 3-demethylubiquinone-9 3-methyltransferase (ubiG)
   2N6H + SAM → 2NPMP + H + SAH  (cytoplasm)
   Genes: KVU_2221

414. 2-octaprenyl-6-methoxyphenol hydroxylase (ubiH)
   2NPMP + NADPH + O2 → 2NPMB + H2O + H + NADP  (cytoplasm)
   Genes: KVU_0511 or KVU_2276

415. 2-octaprenyl-6-methoxy-1,4-benzoquinone methylase (ubiE)
   2NPMB + SAM → 2NPMMB + H + SAH  (cytoplasm)
   Genes: KVU_1919

416. 2-octaprenyl-6-methoxyphenol hydroxylase (ubiH)
   2NPMMB + H + NADPH + O2 → 2OP3M5H6M14BQ + H2O + NADP  (cytoplasm)
   Genes: KVU_0511 or KVU_2276

417. 3-demethylubiquinone-9 3-methyltransferase (ubiG)
   2OP3M5H6M14BQ + SAM → H + Q8 + SAH  (cytoplasm)
   Genes: KVU_2221

418. L-lactate dehydrogenase (ubiquinone)
   LLAC + Q8 → PYR + Q8H2  (cytoplasm)
   Genes: KVU_0273

419. NADH dehydrogenase (ubiquinone-8 ),
   H + NADH + Q8 → NAD + Q8H2  (cytoplasm)
   Genes: KVU_0025 or KVU_1220

420. succinate dehyrdogenase
   FADH2 + Q8 → FAD + Q8H2  (cytoplasm)

421. dihydoorotic acid dehydrogenase (quinone8)
   DOROA + Q8 → OROA + Q8H2  (cytoplasm)
   Genes: KVU_1716

422. isopentenyl-diphosphate delta-isomerase
   IPP ⇌ DMPP  (cytoplasm)
   Genes: KVU_0071

423. 4-hydroxy-3-methylbut-2-enyl diphosphate reductase
   H2MB4P + H + NADPH → DMPP + H2O + NADP  (cytoplasm)
   Genes: KVU_0166

424. chorismate mutase
   CHOR → PHEN  (cytoplasm)
   Genes: KVU_2428

425. prephenate dehydrogenase
   NAD + PHEN → 4HPP + CO2 + NADH  (cytoplasm)
   Genes: KVU_0442

426. prephenate dehydratase
   H + PHEN → CO2 + H2O + PHPYR  (cytoplasm)
   Genes: KVU_0426

427. erythrose-4-phosphate dehydrogenase
   E4P + H2O + NAD → DEZ + 2 H + NADH  (cytoplasm)

428. 4-phosphoerythronate dehydrogenase
   DEZ + NAD → H + NADH + OHPB  (cytoplasm)

429. xylulokinase
   ATP + XUL ⇌ ADP + H + XUL5P  (cytoplasm)
   Genes: KVU_1139

430. L-ribulose-5-phosphate 4-epimerase
   LRL5P ⇌ XUL5P  (cytoplasm)

431. adenosine deaminase(add)
   DA + H2O + H → DIN + NH3  (cytoplasm)
   Genes: KVU_1722

432. spontaneous
   HMTB → H2O + UDPGI  (cytoplasm)

433. uroporphyrinogen decarboxylase
   4 H + UDPGI → 4 CO2 + CPGI  (cytoplasm)
   Genes: peg.682

434. 3-oxoadipate CoA-transferase
   3OA + SUCCOA → 3OACOA + SUCC  (cytoplasm)
   Genes: peg.206 and peg.207

435. 3-oxoadipyl-CoA thiolase
   3OACOA + COA → ACCOA + SUCCOA  (cytoplasm)
   Genes: peg.205

436. succinyl-diaminopimelate desuccinylase
   H2O + SDAPIM → DAPIM + SUCC  (cytoplasm)
   Genes: KVU_2133

437. diaminopimelate epimerase
   DAPIM ⇌ MDAPIM  (cytoplasm)
   Genes: KVU_2500

438. diaminopimelate decarboxylase
   H + MDAPIM → CO2 + LYS  (cytoplasm)
   Genes: KVU_0149

439. thiosulfate/3-mercaptopyruvate sulfurtransferase
   H2SO3 + MPYR → PYR + THJ  (cytoplasm)
   Genes: KVU_1838 or KVU_2030 or KVU_2413 or KVU_PB0061

440. non-enzymatic
   H2SO3 + H + S ⇌ THJ  (cytoplasm)

441. ornithine decarboxylase
   H + ORN → CO2 + PTRSC  (cytoplasm)
   Genes: KVU_1200

442. agmatine amidinohydrolase
   PTRSC + UREA ⇌ AGMT + H2O  (cytoplasm)
   Genes: KVU_0885

443. delta 1-pyrroline-5-carboxylate dehydrogenase
   2 H2O + NADP + PHC → E4HGLU + H + NADPH  (cytoplasm)
   Genes: KVU_1751

444. pyrroline-5-carboxylate reductase( proC)
   2 H + NADH + PHC → HPRO + NAD  (cytoplasm)
   Genes: KVU_0369

445. pyrroline-6-carboxylate reductase( proC)
   2 H + NADPH + PHC → HPRO + NADP  (cytoplasm)
   Genes: KVU_0369

446. adenosylhomocysteinase
   H2O + SAH → ADN + HCYS  (cytoplasm)
   Genes: peg.2596

447. purine nucleosidase( iunH)
   ADN + H2O → AD + RIB  (cytoplasm)
   Genes: KVU_0676 or KVU_1884

448. adenine deaminase
   ADN + H2O + H → INS + NH3  (cytoplasm)
   Genes: KVU_1722

449. aminopeptidase (pro-gly)
   H2O + PROGLY → GLY + PRO  (cytoplasm)
   Genes: KVU_2219

450. creatinine amidohydrolase
   CRTNN + H2O ⇌ CRTN  (cytoplasm)
   Genes: KVU_0567 or KVU_2407 or KVU_2408

451. creatine amidinohydrolase
   CRTN + H2O → SARC + UREA  (cytoplasm)

452. sarcosine oxidase
   H2O + O2 + SARC → FALD + GLY + H2O2  (cytoplasm)
   Genes: KVU_2024

453. urease
   H2O + 2 H + UREA → CO2 + 2 NH3  (cytoplasm)
   Genes: KVU_0403 and KVU_0404 and KVU_0405

454. cytosine deaminase(codA)
   CRTNN + H2O + H ⇌ METHYLHYDANTOIN + NH3  (cytoplasm)
   Genes: KVU_1140 or KVU_1630

455. N-methylhydantoinase
   ATP + 2 H2O + METHYLHYDANTOIN → ADP + CMS + 2 H + PI  (cytoplasm)
   Genes: (KVU_1266 or KVU_PA0181 or KVU_PB0029 or KVU_PB0043 or KVU_PB0150 or KVU_PB0173) or (KVU_1267 or KVU_1268 or KVU_PA0182 or KVU_PB0028 or KVU_PB0042 or KVU_PB0142 or KVU_PB0149 or KVU_PB0172)

456. carbamoylsarcosine amidase
   CMS + H2O + 2 H → CO2 + NH3 + SARC  (cytoplasm)
   Genes: KVU_1393

457. cystathione beta-lyase(patB, malY)
   H2O + LLCT → HCYS + NH3 + PYR  (cytoplasm)
   Genes: KVU_1260

458. spontaneous
   H2O + H + PHC ⇌ 4HGLUSA  (cytoplasm)

459. delta 1-pyrroline-5-carboxylate dehydrogenase
   4HGLUSA + H2O + NAD → E4HGLU + 2 H + NADH  (cytoplasm)
   Genes: KVU_1751

460. L-idonate 5-dehydrogenase
   IDON + NAD → 5DGLCNT + H + NADH  (cytoplasm)
   Genes: KVU_1353

461. L-idonate 5-dehydrogenase
   IDON + NADP → 5DGLCNT + H + NADPH  (cytoplasm)
   Genes: KVU_1353

462. mannitol dehydrogenase
   MANOE + NAD ⇌ FRUTN + H + NADPH  (cytoplasm)
   Genes: KVU_PA0207

463. glucuronate isomerase(uxaC)
   GLCUNT ⇌ FRUTN  (cytoplasm)
   Genes: KVU_PA0208

464. L-lactate dehydrogenase (menaquinone)
   LLAC + MQN8 → MQL8 + PYR  (cytoplasm)
   Genes: KVU_0273

465. D-sorbitol dehydrogenase
   FAD + SOT → FADH2 + SOR  (cytoplasm)
   Genes: KVU_2515

466. hexokinase
   ATP + MAN → ADP + H + MAN6P  (cytoplasm)

467. phosphomannomutase(manB)
   MAN6P ⇌ MAN1P  (cytoplasm)
   Genes: KVU_2372

468. mannose-1-phosphate guanylyltransferase(manC)
   GDP + H + MAN1P → GDPMAN + PI  (cytoplasm)
   Genes: KVU_2374

469. GDPmannose 4,6-dehydratase(gmd)
   GDPMAN → GDPDDMAN + H2O  (cytoplasm)
   Genes: KVU_0621

470. GDP-4-oxo-L-fucose reductase
   GDPDDMAN + H + NADPH → GDPFUC + NADP  (cytoplasm)
   Genes: KVU_0622

471. glucose-1-phosphate adenylyltransferase
   ATP + G1P + H → ADPGLC + PPI  (cytoplasm)
   Genes: KVU_1418

472. glycogen synthase (ADPGlc)
   ADPGLC → ADP + GLYCOGEN + H  (cytoplasm)
   Genes: KVU_1415

473. fructose-1,6-bisphosphatase II(glpX)
   FDP + H2O → F6P + PI  (cytoplasm)
   Genes: KVU_1985

474. myo-inositol-1(or 4)-monophosphatase(suhB)
   H2O + MI4P → MYOI + PI  (cytoplasm)
   Genes: KVU_PB0184 or peg.2046

475. inositol oxygenase
   MYOI + O2 ⇌ GLCUNT + H2O  (cytoplasm)

476. uronate dehydrogenase
   GLCUNT + H2O + NAD ⇌ GLUCARATE + 2 H + NADH  (cytoplasm)

477. myo-inositol-1(or 4)-monophosphatase(suhB)
   H2O + MI3P → MYOI + PI  (cytoplasm)
   Genes: KVU_PB0184 or peg.2046

478. myo-inositol-1(or 4)-monophosphatase(suhB)
   H2O + MI1P → MYOI + PI  (cytoplasm)
   Genes: KVU_PB0184 or peg.2046

479. alpha-glucosidase(malZ)
   H2O + SUC → FRU + GLC  (cytoplasm)
   Genes: KVU_1328

480. fructokinase(scrK)
   ATP + FRU → ADP + F6P + H  (cytoplasm)
   Genes: KVU_1689

481. mannitol 2-dehydrogenase
   MNT + NAD ⇌ FRU + H + NADH  (cytoplasm)

482. maltose glucohydrolase
   H2O + MLT → 2 GLC  (cytoplasm)
   Genes: KVU_1328

483. beta-glucosidase
   CELLOB + H2O → 2 GLC  (cytoplasm)
   Genes: KVU_0214 or KVU_0933 or KVU_1334

484. beta-N-acetyl-D-glucosaminidase
   CHIB + H2O → 2 NAG  (cytoplasm)
   Genes: KVU_1803

485. N-acetylglucosamine kinase(nagK)
   ATP + NAG → ADP + H + NAGA6P  (cytoplasm)
   Genes: KVU_0929

486. N-acetylglucosamine-6-phosphate deacetylase(nagA)
   H2O + NAGA6P → AC + GA6P  (cytoplasm)
   Genes: KVU_0177

487. N-acetylmannosamine 6-phosphate epimerase
   NAMA6P ⇌ NAGA6P  (cytoplasm)
   Genes: KVU_2003

488. D-mannonate hydrolyase(uxuA)
   MANOE → H2O + KDG  (cytoplasm)
   Genes: KVU_PA0206

489. 2-dehydro-3-deoxygluconate kinase(kdgK)
   ATP + KDG → ADP + H + KDPG  (cytoplasm)
   Genes: KVU_PB0096

490. L-rhamnose isomerase
   RHA ⇌ RHAMN  (cytoplasm)

491. rhamnulokinase
   ATP + RHAMN ⇌ ADP + H + RHAMNP  (cytoplasm)

492. L-arabinose isomerase
   LARAB ⇌ LRL  (cytoplasm)

493. L-ribulokinase
   ATP + LRL ⇌ ADP + H + LRL5P  (cytoplasm)

494. phosphoglycerate mutase(gpm)
   2PG ⇌ 3PG  (cytoplasm)
   Genes: KVU_2126

495. D-3-phosphoglycerate dehydrogenase(serA)
   3PG + NAD → H + NADH + PHP  (cytoplasm)
   Genes: KVU_2358 or KVU_PA0138

496. phosphoglycerate kinase(pgk)
   3PG + ATP ⇌ 13PDG + ADP  (cytoplasm)
   Genes: KVU_0672

497. acetyl-CoA synthetase
   ATP + H + PROP → PPA + PPI  (cytoplasm)
   Genes: KVU_1477

498. acetyl-CoA synthetase
   COA + PPA ⇌ AMP + H + PROPCOA  (cytoplasm)
   Genes: KVU_1477

499. lactose galactohydrolase
   H2O + LACTOSE → GAL + GLC  (cytoplasm)

500. predicting reaction
   2 GUL + O2 → 2 GULNT + 2 H  (cytoplasm)

501. gluconolactonase
   GULNT + H → GULAC + H2O  (cytoplasm)
   Genes: KVU_1416 or KVU_2383

502. L-gulono-?-lactone dehydrogenase
   GULAC + O2 → H2O2 + H + LAA  (cytoplasm)

503. catalase
   H2O2 + METHOL → FALD + 2 H2O  (cytoplasm)
   Genes: KVU_1833 or KVU_PA0112

504. NADH dehydrogenase (menaquinone-8 & 0 protons)
   H + MQN8 + NADH → MQL8 + NAD  (cytoplasm)
   Genes: KVU_0025 or KVU_1220

505. hydrogen-sulfide:NADP+ oxidoreductase|sulfite reductase (NADPH2)|hydrogen-sulfide:NADP+ oxidoreductase|SULR|sulfitereductase-NADPH2|sulfite reductase (nadph)
   H2SO3 + 4 H + 3 NADPH → 3 H2O + H2S + 3 NADP  (cytoplasm)
   Genes: KVU_PA0239

506. polyphosphate kinase(ppk)
   ATP + PPI → ADP + PPPI  (cytoplasm)
   Genes: KVU_0377

507. polyphosphate kinase(ppk)
   ATP + PI → ADP + PPI  (cytoplasm)
   Genes: KVU_0377

508. sulfate adenylyltransferase
   ATP + H + SLF → APS + PPI  (cytoplasm)
   Genes: KVU_1999 and KVU_2000

509. sulfate adenyltransferase
   ATP + GTP + H2O + SLF → APS + GDP + PI + PPI  (cytoplasm)
   Genes: KVU_1999 and KVU_2000

510. inorganic pyrophosphatase(ppa)
   H2O + PPI ⇌ H + 2 PI  (cytoplasm)
   Genes: KVU_0462

511. sedoheptulose 7-phosphate isomerase
   S7P → DGDMH7P  (cytoplasm)
   Genes: KVU_0339

512. D-beta-D-heptose 7-phosphate kinase / D-beta-D-heptose 1-phosphate adenosyltransferase
   ATP + DGDMH7P → ADP + DGDMH17BP + H  (cytoplasm)

513. D-glycero-D-manno-heptose 1,7-bisphosphate phosphatase,
   DGDMH17BP + H2O → DGDMH1P + PI  (cytoplasm)
   Genes: KVU_0340

514. D-beta-D-heptose 7-phosphate kinase / D-beta-D-heptose 1-phosphate adenosyltransferase
   ATP + DGDMH1P + H → ADPDGDMHEP + PPI  (cytoplasm)

515. ADP-L-glycero-D-manno-heptose 6-epimerase
   ADPDGDMHEP → ADPHEP  (cytoplasm)

516. glycerophosphodiester phosphodiesterase (Glycerophosphoglycerol)
   GLYCEROCHO + H2O ⇌ CHO + GL3P + 2 H  (cytoplasm)
   Genes: KVU_2166

517. glycerophosphodiester phosphodiesterase (Glycerophosphoglycerol)
   GLYCEROPE + H2O ⇌ ETHAM + GL3P + H  (cytoplasm)
   Genes: KVU_2166

518. glycerophosphodiester phosphodiesterase (Glycerophosphoglycerol)
   G3PG + H2O ⇌ GL3P + GL + H  (cytoplasm)
   Genes: KVU_2166

519. alcohol dehydrogenase (glycerol)
   GL + NAD ⇌ GLYAL + H + NADH  (cytoplasm)
   Genes: KVU_0808 or KVU_PB0211

520. pyridoxamine 5'-phosphate oxidase
   H2O + O2 + PDXAM5PI → H2O2 + NH3 + PDXL5PI  (cytoplasm)
   Genes: KVU_0618

521. pyridoxamine 5'-phosphate oxidase
   O2 + PDXI ⇌ H2O2 + PDXAL  (cytoplasm)
   Genes: KVU_0618

522. pyridoxamine 5'-phosphate oxidase
   H2O2 + NH3 + PDXAL ⇌ H2O + O2 + PDXAM  (cytoplasm)
   Genes: KVU_0618

523. NAD(P) transhydrogenase
   NADPH + NAD → NADH + NADP  (cytoplasm)
   Genes: KVU_1201 and KVU_1202

524. NAD+ kinase
   ATP + NAD → ADP + H + NADP  (cytoplasm)
   Genes: KVU_1725

525. nicotinate-nucleotide adenylyltransferase
   ATP + H + NMN ⇌ NAD + PPI  (cytoplasm)
   Genes: KVU_0398

526. 5'-nucleotidase
   H2O + NMN → NAMD + PI  (cytoplasm)
   Genes: KVU_0691 or KVU_1714

527. purine nucleosidase
   H2O + NAMD → H + NICD + RIB  (cytoplasm)
   Genes: KVU_0676 or KVU_1884

528. GTP cyclohydrolase II
   GTP + 3 H2O → D6RP5P + FOR + 2 H + PPI  (cytoplasm)
   Genes: KVU_0199

529. diaminohydroxyphosphoribosylaminopyrimidine deaminase
   D6RP5P + H2O + H → A6RP5P + NH3  (cytoplasm)
   Genes: KVU_0198

530. 5-amino-6-(5-phosphoribosylamino)uracil reductase
   A6RP5P + H + NADPH → A6RP5P2 + NADP  (cytoplasm)
   Genes: KVU_0198

531. 5-amino-6-(5-phosphoribitylamino)uracil phosphatase
   A6RP5P2 + H2O → 4R5AU + PI  (cytoplasm)

532. thiamine diphosphokinase
   ATP + THME → ADP + H + THMP  (cytoplasm)
   Genes: KVU_0304

533. 5-oxoprolinase (ATP-hydrolysing)
   5OPRO + ATP + 2 H2O → ADP + GLU + H + PI  (cytoplasm)
   Genes: KVU_PB0036

534. D-alanine D-alanine ligase (ADP-forming)
   ATP + 2 DALA → ADP + ALAALA + H + PI  (cytoplasm)
   Genes: peg.1764

535. aminopeptidase (gly-pro)
   GLYPROL + H2O → GLY + PRO  (cytoplasm)
   Genes: KVU_2219 or KVU_1205 or KVU_1146 or KVU_1259 or KVU_0070 or KVU_2588 or KVU_PB0027 or KVU_1215

536. adenylate kinase(adk)
   AMP + ATP ⇌ 2 ADP  (cytoplasm)
   Genes: KVU_2082

537. adenylate kinase
   AMP + GTP ⇌ ADP + GDP  (cytoplasm)
   Genes: KVU_2082

538. nucleoside-diphosphate kinase(ndk)
   ATP + GDP ⇌ ADP + GTP  (cytoplasm)
   Genes: KVU_1128

539. GTP diphosphokinase
   ATP + GTP → AMP + H + pppGpp  (cytoplasm)
   Genes: KVU_0163

540. exopolyphosphatase(ppx)
   H2O + pppGpp ⇌ H + PI + ppGpp  (cytoplasm)
   Genes: KVU_0378 or KVU_1186

541. guanosine-3',5'-bis(diphosphate) 3'-pyrophosphohydrolase(spoT)
   H2O + ppGpp → GDP + PPI  (cytoplasm)

542. 5'-nucleotidase (AMP)
   AMP + H2O → ADN + PI  (cytoplasm)
   Genes: KVU_0691 or KVU_1714

543. 5'-nucleotidase (CMP)
   CMP + H2O → CYTD + PI  (cytoplasm)
   Genes: KVU_0691 or KVU_1714

544. cytidine deaminase
   CYTD + H2O + H → NH3 + URI  (cytoplasm)
   Genes: KVU_0569 or peg.2011

545. 5'-nucleotidase (dCMP)
   DCMP + H2O → DC + PI  (cytoplasm)
   Genes: KVU_0691 or KVU_1714

546. deoxycytidine deaminase
   DC + H2O + H → DU + NH3  (cytoplasm)
   Genes: KVU_0569 or peg.2011

547. AMP nucleosidase(amn)
   AMP + H2O → AD + R5P  (cytoplasm)
   Genes: KVU_2323

548. cytosine deaminase(codA)
   CYTS + H2O + H → NH3 + URA  (cytoplasm)
   Genes: KVU_1140 or KVU_1630

549. ADPribose ribophosphohydrolase|ADPribose diphosphatase
   ADPR + H2O → AMP + 2 H + R5P  (cytoplasm)
   Genes: KVU_1111 or KVU_2121

550. nucleoside-triphosphate pyrophosphatase(mazG)
   DITP + H2O → DIMP + H + PPI  (cytoplasm)
   Genes: KVU_0883

551. 5'-nucleotidase (dIMP)
   DIMP + H2O → DIN + PI  (cytoplasm)
   Genes: KVU_0691 or KVU_1714

552. nucleoside-triphosphate pyrophosphatase(mazG)
   GTP + H2O → GMP + H + PPI  (cytoplasm)
   Genes: KVU_0883

553. nucleoside-triphosphate pyrophosphatase
   ATP + H2O → AMP + H + PPI  (cytoplasm)
   Genes: KVU_0883

554. catalase
   2 H2O2 → 2 H2O + O2  (cytoplasm)
   Genes: KVU_1833 or KVU_PA0112

555. superoxide dismutase
   2 H + 2 O2S → H2O2 + O2  (cytoplasm)
   Genes: KVU_0853 or KVU_PA0148

556. carbonic anhydrase(cynT; can )
   CO2 + H2O ⇌ HCO3 + H  (cytoplasm)
   Genes: KVU_0032

557. maintenance
   ATP + H2O → ADP + H + PI  (cytoplasm)

558. p-hydroxybenzoate 3-monooxygenase
   4HBZ + H + NADPH + O2 ⇌ H2O + NADP + PCACE  (cytoplasm)
   Genes: KVU_PB0199

559. protocatechuate 3,4-dioxygenase
   O2 + PCACE → 3CMUCON + 2 H  (cytoplasm)
   Genes: KVU_PB0203 and KVU_PB0204

560. 3-carboxy-cis,cis-muconate cycloisomerase
   3CMUCON + H ⇌ 2C25DHO  (cytoplasm)
   Genes: KVU_PB0202

561. 4-carboxymuconolactone decarboxylase
   2C25DHO + H → 5ODHF2A + CO2  (cytoplasm)
   Genes: KVU_PB0205

562. 3-oxoadipate enol-lactonase
   5ODHF2A + H2O → 3OA + H  (cytoplasm)
   Genes: KVU_PB0206

563. aminomethyltransferase
   H2O + METHF → 5FTHF + H  (cytoplasm)
   Genes: KVU_1097

564. 5-formyltetrahydrofolate cyclo-ligase (ADP-forming)
   5FTHF + ATP → ADP + METHF + PI  (cytoplasm)
   Genes: KVU_1782

565. methylenetetrahydrofolate dehydrogenase (NADP+) / methenyltetrahydrofolate cyclohydrolase
   H2O + METHF → FTHF + H  (cytoplasm)
   Genes: KVU_1690

566. 5-methyltetrahydrofolate--homocysteine methyltransferase
   FTHF + LMETTRNA → FOFMET + H + THF  (cytoplasm)
   Genes: KVU_0169

567. adenylate kinase
   AMP + ITP ⇌ ADP + IDP  (cytoplasm)
   Genes: KVU_2082

568. nucleoside-diphosphate kinase(ndk)
   ATP + IDP ⇌ ADP + ITP  (cytoplasm)
   Genes: KVU_1128